# CggR regulon

Organism: Staphylococcus aureus subsp. aureus N315
Source: RegPrecise 3
Regulator type: Transcription factor
Regulation mode: repressor
Size: 6 genes in 1 operons
Method: comparative genomics reconstruction; positions are relative to the first gene's start codon

Regulated operons:
- cggR-gap-pgk-tpiA-pgm-eno. Site: TTTTGTCCCACGCGGGACTTAA at -85 (score 6.9). Genes: cggR (SA0726): Transcriptional regulator of central glycolytic gene, SorC family; gap (SA0727): NAD-dependent glyceraldehyde-3-phosphate dehydrogenase (EC 1.2.1.12); pgk (SA0728): Phosphoglycerate kinase (EC 2.7.2.3); tpiA (SA0729): Triosephosphate isomerase (EC 5.3.1.1); pgm (SA0730): 2,3-bisphosphoglycerate-independent phosphoglycerate mutase (EC 5.4.2.1); eno (SA0731): Enolase (EC 4.2.1.11).

Biological process: Glycolysis
Effector: Fructose-1,6-diphosphate
Regulator family: SorC
Regulator locus tag: SA0726
Regulog: CggR - Staphylococcaceae
